# AT2G37870, protease inhibitor/seed storage/lipid transfer protein (LTP) family protein (Arabidopsis thaliana)

Lipid-related gene in the LIPID MAPS Proteome Database (LMP010661). Gene ID 818363. UniProt Q9SHA0.

Synonyms: T8P21.22; T8P21_22
Function: Plant non-specific lipid-transfer proteins transfer phospholipids as well as galactolipids across membranes. May play a role in wax or cutin deposition in the cell walls of expanding epidermal cells and certain secretory tissues.
Similarity: Belongs to the plant LTP family.
GO function: lipid binding (IEA); peptidase activity (IEA)
GO process: lipid transport (IEA)
GO component: plasmodesma (IDA)
Domains: Bifunctional inhibitor/plant lipid transfer protein/seed storage helical domain; Plant lipid transfer protein/Par allergen